# Slc1a3+Gls2
Organism: Mus musculus

Receptors in cell-cell communication lists:
- Gria1 (Glutamate receptor 1): listed by CellChatDB v2; Glutamate signalling; non-protein signaling; PMID 24155668, 14612154
- Gria2 (Glutamate receptor 2): listed by CellChatDB v2; Glutamate signalling; non-protein signaling; PMID 24155668, 14612154
- Gria3 (Glutamate receptor 3): listed by CellChatDB v2; Glutamate signalling; non-protein signaling; PMID 24155668, 14612154
- Gria4 (Glutamate receptor 4): listed by CellChatDB v2; Glutamate signalling; non-protein signaling; PMID 24155668, 14612154
- Grik1 (Glutamate receptor ionotropic, kainate 1): listed by CellChatDB v2; Glutamate signalling; non-protein signaling; PMID 24155668, 14612154
- Grik1+Grik4: listed by CellChatDB v2; Glutamate signalling; non-protein signaling; PMID 24155668, 31776169, 32594024
- Grik1+Grik5: listed by CellChatDB v2; Glutamate signalling; non-protein signaling; PMID 24155668, 31776169, 32594024
- Grik2 (Glutamate receptor ionotropic, kainate 2): listed by CellChatDB v2; Glutamate signalling; non-protein signaling; PMID 24155668, 14612154
- Grik2+Grik4: listed by CellChatDB v2; Glutamate signalling; non-protein signaling; PMID 24155668, 31776169, 32594024
- Grik2+Grik5: listed by CellChatDB v2; Glutamate signalling; non-protein signaling; PMID 24155668, 31776169, 32594024
- Grik3 (Glutamate receptor ionotropic, kainate 3): listed by CellChatDB v2; Glutamate signalling; non-protein signaling; PMID 24155668, 14612154
- Grik3+Grik4: listed by CellChatDB v2; Glutamate signalling; non-protein signaling; PMID 24155668, 31776169, 32594024
- Grik3+Grik5: listed by CellChatDB v2; Glutamate signalling; non-protein signaling; PMID 24155668, 31776169, 32594024
- Grin1+Grin2a: listed by CellChatDB v2; Glutamate signalling; non-protein signaling; PMID 24155668, 31776169, 32594024
- Grin1+Grin2b: listed by CellChatDB v2; Glutamate signalling; non-protein signaling; PMID 24155668, 31776169, 32594024
- Grin1+Grin2c: listed by CellChatDB v2; Glutamate signalling; non-protein signaling; PMID 24155668, 31776169, 32594024
- Grin1+Grin2d: listed by CellChatDB v2; Glutamate signalling; non-protein signaling; PMID 24155668, 31776169, 32594024
- Grm1 (Metabotropic glutamate receptor 1): listed by CellChatDB v2; Glutamate signalling; non-protein signaling; PMID 24155668, 14612154
- Grm2 (Metabotropic glutamate receptor 2): listed by CellChatDB v2; Glutamate signalling; non-protein signaling; PMID 24155668, 14612154
- Grm3 (Metabotropic glutamate receptor 3): listed by CellChatDB v2; Glutamate signalling; non-protein signaling; PMID 24155668, 14612154
- Grm4 (Metabotropic glutamate receptor 4): listed by CellChatDB v2; Glutamate signalling; non-protein signaling; PMID 24155668, 14612154
- Grm5 (Metabotropic glutamate receptor 5): listed by CellChatDB v2; Glutamate signalling; non-protein signaling; PMID 24155668, 14612154
- Grm6 (Metabotropic glutamate receptor 6): listed by CellChatDB v2; Glutamate signalling; non-protein signaling; PMID 24155668, 14612154
- Grm7 (Metabotropic glutamate receptor 7): listed by CellChatDB v2; Glutamate signalling; non-protein signaling; PMID 24155668, 14612154
- Grm8 (Metabotropic glutamate receptor 8): listed by CellChatDB v2; Glutamate signalling; non-protein signaling; PMID 24155668, 14612154